Compound: 7alpha,26-Dihydroxy-4-cholesten-3-one
KEGG compound C17336

[Properties]
  Formula: C27H44O3
  Exact mass: 416.3290
  Mol weight: 416.64

[Reactions]
  7alpha,27-Dihydroxycholesterol + NAD+ <=> 7alpha,26-Dihydroxy-4-cholesten-3-one + NADH + H+ (R08724, EC 1.1.1.181)
  7alpha,26-Dihydroxy-4-cholesten-3-one + 2 Oxygen + 2 NADPH + 2 H+ <=> 7alpha-Hydroxy-3-oxo-4-cholestenoate + 2 NADP+ + 3 H2O (R08725)

[Pathways]
  Primary bile acid biosynthesis (map00120)

[Classification]
  Lipids > ST  Sterol lipids > ST04 Bile acids and derivatives > ST0403 C27 bile acids, alcohols, and derivatives

[Cross-references]
  CAS: 4675-38-1
  PubChem: 96023697
  ChEBI: 190406 48825
  LIPIDMAPS: LMST04030157
  J-GLOBAL: J676.106B
